# Undecaprenyl-diphosphatase (uppP, PA1959); also called Bacitracin resistance protein, Undecaprenyl pyrophosphate phosphatase

Organism: Pseudomonas aeruginosa PAO1
Location: Cell inner membrane; Multi-pass membrane protein
General function: Involved in undecaprenyl-diphosphatase activity
Specific function: Catalyzes the dephosphorylation of undecaprenyl diphosphate (UPP). Confers resistance to bacitracin

## Metabolites
Di-trans,poly-cis-undecaprenyl phosphate; Hydrogen ion; Inorganic phosphate; Phosphate; Undecaprenyl diphosphate; Undecaprenyl phosphate; Water

## Gene Ontology
Component: cell part; membrane
Function: catalytic activity; hydrolase activity; hydrolase activity, acting on acid anhydrides; hydrolase activity, acting on acid anhydrides, in phosphorus-containing anhydrides; pyrophosphatase activity; undecaprenyl-diphosphatase activity
Process: cellular metabolic process; dephosphorylation; metabolic process; phosphate metabolic process; phosphorus metabolic process